EC 1.14.99.65: 4-amino-L-phenylalanyl-[CmlP-peptidyl-carrier-protein] 3-hydroxylase

Reaction catalysed:
- 4-amino-L-phenylalanyl-[peptidyl-carrier protein] + AH2 + O2 = (2R)-2-(4-aminophenyl)-L-seryl-[peptidyl-carrier protein] + A + H2O
Comments:
- The enzyme, characterized from the bacterium Streptomyces venezuelae, participates in the biosynthesis of the antibiotic chloramphenicol.
- It carries an oxygen-bridged dinuclear iron cluster.
- The native electron donor remains unknown, and the enzyme was assayed in vitro using sodium dithionite.
- The enzyme only acts on its substrate when it is loaded onto the peptidyl-carrier domain of the CmlP non-ribosomal peptide synthase.
Class: Oxidoreductases (EC 1.-.-.-) > Acting on paired donors, with incorporation or reduction of molecular oxygen. The oxygen incorporated need not be derived from O2 (EC 1.14.-.-) > Miscellaneous (EC 1.14.99.-)
Rhea reactions: 4-amino-L-phenylalanyl-[peptidyl-carrier protein] + AH2 + O2 = (2R)-2-(4-aminophenyl)-L-seryl-[peptidyl-carrier protein] + A + H2O (RHEA:22684)
Cofactors recorded on its proteins: Fe(2+) (1)
Pathways recorded on its proteins:
- Antibiotic biosynthesis (1)

Swiss-Prot proteins (1 in 1 organisms):
- Streptomyces venezuelae (strain ATCC 10712 / CBS 650.69 / DSM 40230 / JCM 4526 / NBRC 13096 / PD 04745): cmlA (F2RB80)
